Furin (MGI:MGI:97513)
Organism: Mus musculus
Type: Gene Ontology causal activity model

Annotated activities:
- Furin acts causally upstream of or within regulation of signal transduction [PMID 17936261]
- Furin acts causally upstream of or within regulation of cholesterol transport [PMID 21147780]
- Furin acts causally upstream of or within protein processing [PMID 15606899]
- Furin has peptidase activity [PMID 15082773]
- Furin has protein binding; input Flna [PMID 9412467]
Other statements:
- Furin (located in early endosome) [PMID 12360192]
- Furin (located in membrane) [PMID 12360192]
- Furin (located in trans-Golgi network transport vesicle membrane) [PMID 12360192]
- Furin (located in trans-Golgi network transport vesicle) [PMID 15078902]